Relations of Homo sapiens TERF2IP in Comparative Toxicogenomics Database, through Pathway Commons
Pathway Commons computed the links between genes from records about chemicals. Many just mean that two genes share a chemical or a treatment in the cited papers.

TERF2IP has its expression controlled by FGF2 [PMID 37664457].
TERF2IP has its state changed by ABCC1 [PMID 12018890, 23052202, 26598702]; AQP9 [PMID 15336539, 16968895, 19100828, 23563754, 25953102, 26598702]; CSF3 [PMID 22940758, 26598702]; SLC2A1 [PMID 17064664, 26598702].
TERF2IP is affected by (-)-epigallocatechin 3-gallate [PMID 22079256]; Arsenic [PMID 25460668]; Arsenic Trioxide [PMID 20458559, 26598702]; FR900359 [PMID 37730182]; N(alpha)-methyl-L-tryptophan [PMID 31054353]; Vitamin E [PMID 19244175]; aristolochic acid A [PMID 33212167]; azoxystrobin [PMID 33512557]; bisphenol A [PMID 30816183, 32528016, 34947998, 36572933]; caffeine [PMID 35688186]; crocidolite asbestos [PMID 18687144]; cyclosporin A [PMID 25562108]; deguelin [PMID 33512557]; disodium selenite [PMID 18175754]; doxorubicin [PMID 29803840]; fenpyroximate [PMID 33512557]; formaldehyde [PMID 23416264]; lithium chloride [PMID 23527032]; methyl methanesulfonate [PMID 23649840]; paracetamol [PMID 21420995, 33387578]; picoxystrobin [PMID 33512557]; potassium chromate [PMID 22079256]; sodium arsenite [PMID 28589171]; urethane [PMID 28818685]; valproic acid [PMID 25979313].